The SARS-CoV life cycle in host cells and its S protein structure
Receptor-binding domains of spike proteins of emerging or re-emerging viruses as targets for development of antiviral vaccines. Shibo Jiang, et al. Emerg Microbes Infect. 2012 Aug;1(8):e13. PMC3630917, F3

The SARS-CoV life cycle in host cells and its S protein structure. Life cycle of SARS-CoV. SARS-CoV begins its life cycle when its S protein binds to the cellular receptor ACE2. After receptor binding, the conformation change in the S protein facilitates viral envelope fusion with the cell membrane through the endosomal pathway. Then SARS-CoV releases RNA into the host cell. Genome RNA is translated into viral replicase polyproteins pp1a and 1ab, which are then cleaved into small products by viral proteinases. At the same time, polymerase, which produces a series of subgenomic mRNAs by discontinuous transcription, is finally translated into relevant viral proteins. Viral proteins and genome RNA are subsequently assembled into virions in the ER and Golgi, which are budding into the lumen of the ERGIC and then transported via vesicles and released out of the cell. ACE2, angiotensin-converting enzyme 2; ER, endoplasmic reticulum; ERGIC, ER–Golgi intermediate compartment.
